Lesiczka2024 - Genome-scale metabolic model of Rickettsia helvetica (BioModels MODEL2404170002): Fatty acid elongation
Organism: Rickettsia helvetica
8 reactions and 1 gene.
The model assigns no subsystems; reactions are grouped by the KEGG pathway of their KEGG reaction, so a group may be only a fragment of its pathway.

reaction | equation | compartment | EC | gene rule | PMID
ACACT6r: Acetyl-CoA C-acyltransferase (dodecanoyl-CoA) (r) | Acetyl-CoA + Dodecanoyl-CoA (n-C12:0CoA) ⇌ 3-Oxotetradecanoyl-CoA + CoA | cytosol | 2.3.1.16, 2.3.1.9 | - | -
HACD6: 3-hydroxyacyl-CoA dehydrogenase (3-oxotetradecanoyl-CoA) | 3-Oxotetradecanoyl-CoA + H+ + NADH ⇌ (S)-3-Hydroxytetradecanoyl-CoA + NAD+ | cytosol | 1.1.1.211, 1.1.1.35 | Ir9_Rh_01521 | -
ECOAH6: 3-hydroxyacyl-CoA dehydratase (3-hydroxytetradecanoyl-CoA) | (S)-3-Hydroxytetradecanoyl-CoA ⇌ H2O + Trans-Tetradec-2-enoyl-CoA | cytosol | 4.2.1.17, 4.2.1.74 | - | -
HACD2: 3-hydroxyacyl-CoA dehydrogenase (3-oxohexanoyl-CoA) | 3-Oxohexanoyl-CoA + H+ + NADH ⇌ (S)-3-Hydroxyhexanoyl-CoA + NAD+ | cytosol | 1.1.1.211, 1.1.1.35 | Ir9_Rh_01521 | -
HACD3: 3-hydroxyacyl-CoA dehydrogenase (3-oxooctanoyl-CoA) | 3-Oxooctanoyl-CoA + H+ + NADH ⇌ (S)-3-Hydroxyoctanoyl-CoA + NAD+ | cytosol | 1.1.1.211, 1.1.1.35 | Ir9_Rh_01521 | -
HACD4: 3-hydroxyacyl-CoA dehydrogenase (3-oxodecanoyl-CoA) | 3-Oxodecanoyl-CoA + H+ + NADH ⇌ (S)-3-Hydroxydecanoyl-CoA + NAD+ | cytosol | 1.1.1.211, 1.1.1.35 | Ir9_Rh_01521 | -
HACD5: 3-hydroxyacyl-CoA dehydrogenase (3-oxododecanoyl-CoA) | 3-Oxododecanoyl-CoA + H+ + NADH ⇌ (S)-3-Hydroxydodecanoyl-CoA + NAD+ | cytosol | 1.1.1.211, 1.1.1.35 | Ir9_Rh_01521 | -
HACD7: 3-hydroxyacyl-CoA dehydrogenase (3-oxohexadecanoyl-CoA) | 3-Oxohexadecanoyl-CoA + H+ + NADH ⇌ (S)-3-Hydroxyhexadecanoyl-CoA + NAD+ | cytosol | 1.1.1.211, 1.1.1.35 | Ir9_Rh_01521 | -